3-deazaadenosine
Homo sapiens, Comparative Toxicogenomics Database, MeSH C018258

3-deazaadenosine results in increased activity of protein:
- CASP3 (PMID 11190270)

3-deazaadenosine results in decreased expression of mRNA:
- MYC (PMID 11190270)

Interactions in context:
- 3-deazaadenosine inhibits the reaction [thallium acetate results in decreased expression of ALKBH5 protein] (PMID 36745568)
- 3-deazaadenosine inhibits the reaction [thallium acetate results in increased expression of and results in increased methylation of ATP13A3 mRNA] (PMID 36745568)
- 3-deazaadenosine inhibits the reaction [thallium acetate results in increased expression of ATP13A3 protein] (PMID 36745568)
- 3-deazaadenosine inhibits the reaction [thallium acetate results in increased expression of METTL14 protein] (PMID 36745568)
- 3-deazaadenosine inhibits the reaction [thallium acetate results in increased expression of METTL3 protein] (PMID 36745568)

Effects on cell and tissue processes:
- [3-deazaadenosine co-treated with Homocysteine] inhibits the reaction [Calcimycin results in increased histamine secretion mediated by immunoglobulin], in Mast Cells (PMID 6206873)
- 3-deazaadenosine results in decreased histamine secretion mediated by immunoglobulin, in Mast Cells (PMID 6206873)
- homocysteine thiolactone promotes the reaction [3-deazaadenosine results in decreased histamine secretion mediated by immunoglobulin], in Mast Cells (PMID 6206873)
- [Homocysteine co-treated with 3-deazaadenosine] results in decreased leukocyte chemotaxis, in Monocytes (PMID 6792274)
- 3-deazaadenosine inhibits the reaction [[thallium acetate affects RNA methylation] which results in increased abundance of 6-methyladenine], in Colon, Cell Line (PMID 36745568)
